EC 6.3.4.5: argininosuccinate synthase (BRENDA) (part 2 of 4)
Reaction: ATP + L-citrulline + L-aspartate = AMP + diphosphate + 2-(Nomega-L-arginino)succinate

Cofactors:
- ATP; Bos taurus, Homo sapiens, Mus musculus, Leishmania donovani [Goodwin 2008, Corbin 2008, Guei 2008, Satoh 2008, Bowles 2008, Zhao 2008, Lakhal-Naouar 2012]
- ATP (binding structure, conformational change upon ATP binding); Homo sapiens [Karlberg 2008]

Metals and ions:
- Mg2+; Mus musculus, Homo sapiens, Bos taurus [Satoh 2006, Karlberg 2008, Goodwin 2008, Corbin 2008, Guei 2008, Satoh 2008, Bowles 2008, Zhao 2008]
- Mg2+ (essential for catalysis); Thermus thermophilus [Goto 2002]
- Mg2+ (required for maximal activity, in octahedral coordination with 3 oxygen atoms of the triphosphate group and 3 water molecules); Thermus thermophilus [Goto 2003]

Activators (+):
- AS mRNA is 4-6fold induced by Escherichia coli lipopolysaccharide and mouse interferon-gamma, kinetics of induction; Mus musculus [Kawahara 2001]
- AS mRNA is induced by Escherichia coli lipopolysaccharide and mouse interferon-gamma; Rattus norvegicus [Kawahara 2001]
- CRE-1 is the cis-element responsible for liver-specific cAMP induction of the human ASS gene; Homo sapiens [Guei 2008]
- expression of argininosuccinate synthetase mRNA is inducible by lipopolysaccharides; Rattus norvegicus [Hammermann 1998]
- inducible enzyme, immunostimulation of AS synthesis with lipopolysaccharide or cytokines, such as TNF-alpha, interleukin 1 and interferon-gamma; Mus musculus [Hukkanen 2003]
- interaction with Bj-BPP-10c, snake venom anti-hypertensive peptide of Botrops jararaca, activates the catalytic activity of argininosuccinate snythetase in a dose-dependent manner; Homo sapiens, Mus musculus [Guerreiro 2009]
- study of the effect of recombinant mycoplasma arginine deiminase on cell proliferation, good correlation of the resistance to this treatment with the AS activity in the cell lines; Homo sapiens [Shen 2003]
- troglitazone, a PPARgamma ligand, and thiazolidinedione up-regulate vascular endothelial argininosuccinate synthase expression, quantitative real time RT-PCR, overview; Bos taurus [Goodwin 2008]
- IL-1beta (ASS is rapidly induced by a short time exposure of IL-1beta to Caco-2 cells. By contrast, a long-term 24 h exposure to IL-1beta inhibited the ASS activity despite an increase in both specific mRNA-level and protein amount, demonstrating a post-translational effect); Homo sapiens [Brasse-Lagnel 2006]
- lipopolysaccharide (argininosuccinate synthase accumulates in circulation within 1 h after treatment with both lipopolysaccharide alone and hepatotoxic combination of lipopolysaccharide and D-Galactosamine. Enzyme physically binds to lipopolysaccharide); Mus musculus, Homo sapiens [Prima 2011]
- recombinant mycoplasma arginine deiminase (350% increase in AS activity in HeLa cells after rADI treatment, no activity change in umbilical vein endothelial cells); Homo sapiens [Shen 2003]

Inhibitors (-):
- 1-D-ribofuranosylbenzimidazole suppresses enzyme expression; Bos taurus [Goodwin 2008]
- HNF4 mutations influence enzyme expression activity; Homo sapiens [Guei 2008]
- pancreatic cancer cell lines deficient in argininosuccinate synthetase are sensitive to arginine deprivation by arginine deiminase, overview; Homo sapiens [Bowles 2008]
- study of the effect of recombinant mycoplasma arginine deiminase on cell proliferation, correlation of the low resistance to this treatment with a low AS activity in the sensitive cell line; Canis lupus familiaris [Shen 2003]
- study of the effect of recombinant mycoplasma arginine deiminase on cell proliferation, good correlation of the high resistance to this treatment with a high AS activity in the cell line; Mus musculus [Shen 2003]
- 1,2-Cyclohexanedione (magnesiumdiphosphate and analogues protect); Homo sapiens [Isahiki 1989]
- 2,3-Butanedione (magnesiumdiphosphate and analogues protect); Homo sapiens [Isahiki 1989]
- 2-aminopentanoic acid (competitive to L-citrulline); Rattus norvegicus [Takada 1979a]
- 5,5'-dithiobis(2-nitrobenzoate); Rattus norvegicus [Saheki 1977, Takada 1979b]
- ADP; Bos taurus [Rochovansky 1977]
- alpha-methyl-D,L-aspartate; Rattus norvegicus [Van Geldre 2002]
- alpha-methyl-DL-aspartic acid (specific inhibitor for Ass1, can significantly increase the rate of embryonic reabsorption); Mus musculus [Huang 2014]
- AMP; Bos taurus [Rochovansky 1977, Raushell 1983]
- AMP (competitive with respect to ATP); Bos taurus [Ratner 1973]
- CTP (slight); Rattus norvegicus [Saheki 1977]
- D-Asp; Bos taurus [Ratner 1973]
- dGTP (slight); Rattus norvegicus [Saheki 1977]
- diphosphate; Bos taurus [Ratner 1973, Raushell 1983]
- diphosphoryl lipid A (DPL) (DPL from Escherichia coli, inhibits argininosuccinate synthetase in a dose-dependent manner, concentration for half inhibition of argininosuccinate synthetase enzyme activity: 0.039 mg/ml); Mus musculus [Satoh 2006]
- dTTP (slight); Rattus norvegicus [Saheki 1977]
- erythro-3-Hydroxy-3-methylaspartate; Bos taurus [Ratner 1973]
- Glyoxal (magnesiumdiphosphate and analogues protect); Homo sapiens [Isahiki 1989]
- GTP (slight); Rattus norvegicus [Saheki 1977]
- IL-1beta (a long-term 24 h exposure of ASS to IL-1beta in Caco-2 cells inhibits its activity. The inhibiting effect of IL-1beta is linked to the production of nitric oxide (NO) induced by IL-1beta. The inhibiting effect is totally blocked in the presence of N-methyl-L-arginine an inhibitor of the inducible nitric oxide synthase or by culturing the cells in an arginine-deprived medium); Homo sapiens [Brasse-Lagnel 2006]
- L-Arg (competitive to L-Asp; competitive with L-citrulline); Rattus norvegicus [Takada 1979a]
- L-Arg (non-competitive with respect to Asp and MgATP2-); Saccharomyces cerevisiae [Hilger 1979]
- L-arginine; Saccharolobus solfataricus [Van de Casteele 1990]
- L-argininosuccinate; Saccharomyces cerevisiae, Bos taurus [Hilger 1979, Raushell 1983]
- L-argininosuccinate (competitive to L-Asp); Rattus norvegicus [Takada 1979a]
- L-argininosuccinate (competitive with respect to citrulline, Asp, and ATP); Bos taurus [Ratner 1973]
- L-His; Rattus norvegicus [Takada 1979a]
- L-Ile (competitive to L-citrulline); Rattus norvegicus [Takada 1979a]
- L-norvaline; Daucus carota, Rhizophagus intraradices [Cruz 2007]
- L-Trp; Rattus norvegicus [Takada 1979a]
- L-Val (competitive to L-citrulline); Rattus norvegicus [Takada 1979a]
- Methylaspartate; Bos taurus [Raushell 1983]
- monophosphoryl lipid A (MPL) (MPL from Escherichia coli, inhibits argininosuccinate synthetase in a dose-dependent manner, concentration for half inhibition of argininosuccinate synthetase enzyme activity: 0.270 mg/ml); Mus musculus [Satoh 2006]
- N-methylaspartic acid (at 1 mM methyl-DL-aspartic acid the enzyme activity is reduced by about 60%, while at 5 mM the catalytic activity is completely abolished); Leishmania donovani [Lakhal-Naouar 2012]
- NO (mediates reversible S-nitrosylation and inactivation of argininosuccinate synthetase in vitro and in lipopolysaccharide-treated cells and mice. S-nitrosylation of Cys132 is noth necessary and sufficient for the inhibition of argininosuccinate synthase by NO donors); Homo sapiens [Hao 2004]
- p-chloromercuribenzoate; Pisum sativum [Shargool 1971]
- Phenylglyoxal (ATP and diphosphate protect); Bos taurus [Kumar 1985]
- Phenylglyoxal (magnesiumdiphosphate and analogues protect); Homo sapiens [Isahiki 1989]
- phosphate (competitive with respect to citrulline and Asp); Saccharomyces cerevisiae [Hilger 1979]
- R-lipopolysaccharide (LPS) (rough-type LPS from Escherichia coli, inhibits argininosuccinate synthetase in a dose-dependent manner, concentration for half inhibition of argininosuccinate synthetase enzyme activity: 0.230 mg/ml); Mus musculus [Satoh 2006]
- recombinant mycoplasma arginine deiminase (36% decrease in AS activity after rADI treatment); Mus musculus [Shen 2003]
- S-lipopolysaccharide (LPS) (smooth-type-LPS from Escherichia coli, inhibits argininosuccinate synthetase in a dose-dependent manner, concentration for half inhibition of argininosuccinate synthetase enzyme activity: 0.024 mg/ml); Mus musculus [Satoh 2006]
- sodium 2-deoxy-2-(3S-(9-phenyl-nonanoyl-oxy) tetradecanoyl) amino-3-O-(9-phenyl-nonanoyl)-D-glucopyranose 4-sulfate (synthesized lipid A analog, inhibits argininosuccinate synthetase in a dose-dependent manner, concentration for half inhibition of argininosuccinate synthetase enzyme activity: 0.0065 mg/ml); Mus musculus [Satoh 2006]
- threo-3-Hydroxy-3-methylaspartate; Bos taurus [Ratner 1973]
- UTP (slight); Rattus norvegicus [Saheki 1977]

Ki:
- 0.25 mM for L-arginine (pH 8.7, 70°C); Saccharolobus solfataricus [Van de Casteele 1990]

IC50:
- substrate: R-lipopolysaccharide, IC50: 0.230 mg/ml; Mus musculus [Satoh 2006]
- substrate: S-lipopolysaccharide, IC50: 0.024 mg/ml; Mus musculus [Satoh 2006]
- substrate: diphosphoryl lipid A, IC50: 0.039 mg/ml; Mus musculus [Satoh 2006]
- substrate: monophosphoryl lipid A, IC50: 0.270 mg/ml; Mus musculus [Satoh 2006]
- substrate: sodium 2-deoxy-2-(3S-(9-phenyl-nonanoyl-oxy) tetradecanoyl) amino-3-O-(p-phenyl-nonanoyl)-D-glucopyranose 4-sulfate (ONO-4007), IC50: 0.0065 mg/ml; Mus musculus [Satoh 2006]

KM:
- ATP: biphasic double-reciprocal plot; Homo sapiens [Kimball 1980]
- 0.016 mM for diphosphate; Rattus norvegicus [Saheki 1977]
- 0.016 mM for diphosphate (citrulline); Homo sapiens [O'Brien 1979]
- 0.017 mM for Asp; Homo sapiens [O'Brien 1979]
- 0.019 mM for Asp (reaction with 5 mM citrulline); Homo sapiens [Saheki 1983]
- 0.02 mM for citrulline; Rattus norvegicus, Bos taurus [Saheki 1977, Rochovansky 1977]
- 0.022 mM for AMP; Rattus norvegicus [Saheki 1977]
- 0.022 mM for AMP (citrulline, enzyme form ASSII); Rattus norvegicus [Takada 1979b]
- 0.024 mM for citrulline (reaction with 5 mM Asp); Homo sapiens [Saheki 1983]
- 0.025 mM for L-Asp; Rattus norvegicus [Saheki 1975]
- 0.026 mM for L-citrulline (enzyme form ASSI); Rattus norvegicus [Takada 1979b]
- 0.027 mM for Asp (wild-type enzyme); Homo sapiens [Shaheen 1994]
- 0.029 mM for L-Asp (normal liver and from patients with citrullinemia); Homo sapiens [Matsuda 1979]
- 0.03 mM for L-citrulline (normal liver); Homo sapiens [Matsuda 1979]
- 0.035 mM for L-Asp; Bos taurus [Ratner 1973]
- 0.037 mM for L-Asp (enzyme form ASSII); Rattus norvegicus [Takada 1979b]
- 0.038 mM for L-Asp (enzyme form ASSI); Rattus norvegicus [Takada 1979b]
- 0.041 mM for ATP; Homo sapiens [O'Brien 1979]
- 0.042 mM for citrulline (reaction with 0.5 mM Asp); Homo sapiens [Saheki 1983]
- 0.044 mM for citrulline; Rattus norvegicus [Saheki 1975]
- 0.044 mM for citrulline (Asp); Rattus norvegicus [Saheki 1977]
- 0.051 mM for ATP (wild-type enzyme); Homo sapiens [Shaheen 1994]
- 0.056 mM for citrulline (wild-type enzyme); Homo sapiens [Shaheen 1994]
- 0.061 mM for citrulline (MGL8B2 enzyme); Homo sapiens [Kimball 1980]
- 0.077 mM for ATP (citrulline); Homo sapiens [Saheki 1983]
- 0.078 mM for Asp (MGL8B2 enzyme and MGL8D1 enzyme); Homo sapiens [Kimball 1980]
- 0.081 mM for ATP (mutant enzyme A192V); Homo sapiens [Shaheen 1994]
- 0.083 mM for Asp (reaction with 0.5 mM citrulline); Homo sapiens [Saheki 1983]
- 0.089 mM for citrulline (MGL8D1 enzyme); Homo sapiens [Kimball 1980]
- 0.11 mM for ATP (enzyme form ASSI); Rattus norvegicus [Takada 1979b]
- 0.12 mM for argininosuccinate; Rattus norvegicus [Saheki 1977]
- 0.12 mM for aspartate (in presence of 0.0005 mM Bj-BPP-10c); Mus musculus [Guerreiro 2009]
- 0.14 mM for ATP (mutant R272C); Homo sapiens [Shaheen 1994]
- 0.15 mM for ATP; Rattus norvegicus [Saheki 1975, Saheki 1977]
- 0.15 mM for ATP (in presence of 0.0005 mM Bj-BPP-10c); Mus musculus [Guerreiro 2009]
- 0.17 mM for aspartate (in presence of 0.1 mM Bj-BPP-10c); Mus musculus [Guerreiro 2009]
- 0.17 mM for ATP (enzyme form ASSII); Rattus norvegicus [Takada 1979b]
- 0.18 mM for aspartate; Mus musculus [Guerreiro 2009]
- 0.18 mM for ATP (normal liver and from patients with citrullinemia); Homo sapiens [Matsuda 1979]
- 0.18 mM for citrulline (in presence of 0.0005 mM Bj-BPP-10c); Mus musculus [Guerreiro 2009]
- 0.29 mM for citrulline (in presence of 0.1 mM Bj-BPP-10c); Mus musculus [Guerreiro 2009]
- 0.36 mM for citrulline; Mus musculus [Guerreiro 2009]
- 0.44 mM for ATP (mutant R304W); Homo sapiens [Shaheen 1994]
- 0.61 mM for ATP (in presence of 0.1 mM Bj-BPP-10c); Mus musculus [Guerreiro 2009]
- 0.66 mM for ATP; Mus musculus [Guerreiro 2009]
- 0.88 mM for threo-beta-methyl-L-Asp; Bos taurus [Ratner 1973]
- 1.5 mM for Asp (mutant A192V); Homo sapiens [Shaheen 1994]
- 15 mM for citrulline (mutant A192V); Homo sapiens [Shaheen 1994]
- 190 mM for citrulline (mutant R304W); Homo sapiens [Shaheen 1994]
- 4.2 mM for citrulline (mutant R272C); Homo sapiens [Shaheen 1994]
- 4.3 mM for Asp (mutant R272C); Homo sapiens [Shaheen 1994]
- 4.5 mM for threo-beta-hydroxy-L-Asp; Bos taurus [Ratner 1973]
- 56 mM for citrulline (mutant R304W); Homo sapiens [Shaheen 1994]

Specific activity:
- 0.000001 µmol/min/mg (37°C, cell homogenate); Canis lupus familiaris [Shen 2003]
- 0.000006 µmol/min/mg (37°C, A-549 cell homogenate); Homo sapiens [Shen 2003]
- 0.000013 µmol/min/mg (37°C, LNCaP cell homogenate); Homo sapiens [Shen 2003]
- 0.000019 µmol/min/mg (37°C, MCF-7 cell homogenate); Homo sapiens [Shen 2003]
- 0.000048 µmol/min/mg (37°C, HeLa cell homogenate); Homo sapiens [Shen 2003]
- 0.000174 µmol/min/mg (37°C, cell homogenate); Mus musculus [Shen 2003]
- 0.0002 µmol/min/mg (pH 8.7, 70°C, activity in cell culture in growth medium 0.5% peptone and 0.1% yeast extract); Pyrococcus furiosus [Van de Casteele 1990]
- 0.00045 µmol/min/mg (pH 8.7, 70°C, activity in cell culture in growth medium with 0.2% yeast extract); Saccharolobus solfataricus [Van de Casteele 1990]
- 0.0007 µmol/min/mg (pH 8.7, 70°C, activity in cell culture in minimal growth medium with 20 mM glucose and 5 mM NH4+); Saccharolobus solfataricus [Van de Casteele 1990]
- 0.002 µmol/min/mg (in the presence of 5 mM (NH4)2SO4 and after addition of 20 mM L-norvaline in root-free compartments); Daucus carota [Cruz 2007]
- 0.0028 µmol/min/mg (in the presence of 5 mM (NH4)2SO4 and after addition of 20 mM L-norvaline in the root-free compartments); Rhizophagus intraradices [Cruz 2007]
- 0.0071 µmol/min/mg (in the presence of 5 mM (NH4)2SO4 and after addition of 0.5 mM phenyl phosphorodiamidate in root-free compartments); Daucus carota [Cruz 2007]
- 0.0085 µmol/min/mg (in the presence of 5 mM (NH4)2SO4 in root-free compartments); Daucus carota [Cruz 2007]
- 0.0166 µmol/min/mg (in the absence of (NH4)2SO4 in root-free compartments); Daucus carota [Cruz 2007]
- 0.0166 µmol/min/mg (in the absence of (NH4)2SO4 in the root-free compartments); Rhizophagus intraradices [Cruz 2007]
- 0.049 µmol/min/mg (in the presence of 5 mM (NH4)2SO4 and after addition of 0.5 mM phenyl phosphorodiamidate in the root-free compartments); Rhizophagus intraradices [Cruz 2007]
- 0.049 µmol/min/mg (in the presence of 5 mM (NH4)2SO4 in the root-free compartments); Rhizophagus intraradices [Cruz 2007]
- 0.06 µmol/min/mg (20°C); Thermus thermophilus [Goto 2003]
- 0.14 µmol/min/mg (purification step: liver homogenate supernatant); Mus musculus [Satoh 2006]
- 0.27 µmol/min/mg (purification step: 45-55% saturated ammonium sulfate precipitate); Mus musculus [Satoh 2006]
- 0.92 µmol/min/mg (70°C); Thermus thermophilus [Goto 2003]
- 0.95 µmol/min/mg; Homo sapiens [Kimball 1980]
- 0.99 µmol/min/mg (purification step: DE-52 fraction); Mus musculus [Satoh 2006]
- 1 µmol/min/mg (specific activity of ASS in Caco-2 cells after long time exposure (24h) to 1 ng/ml IL-1beta); Homo sapiens [Brasse-Lagnel 2006]
- 1.27 µmol/min/mg (specific activity of ASS in Caco-2 cells after the addition of 0.5 mM S-nitroso-acetylpenicillamine for 24h, an NO donor. This clearly demonstrates that NO induces an inhibition of the ASS activity in Caco-2 cells.); Homo sapiens [Brasse-Lagnel 2006]
- 1.3 µmol/min/mg; Homo sapiens [Saheki 1983]
- 1.39 µmol/min/mg (purification step: S-300 fraction); Mus musculus [Satoh 2006]
- 12.8 µmol/min/mg; Pisum sativum [Shargool 1971]
- 2.1 µmol/min/mg; Rattus norvegicus [Saheki 1975]
- 2.5 µmol/min/mg (specific activity of ASS in Caco-2 cells after short time exposure (4h) to 1 ng/ml IL-1beta); Homo sapiens [Brasse-Lagnel 2006]
- 3.8 µmol/min/mg; Bos taurus [Ratner 1982]
- 3.83 µmol/min/mg; Bos taurus [Ratner 1973, Rochovansky 1977]
- 4.2 µmol/min/mg; Homo sapiens [O'Brien 1979]
- 4.54 µmol/min/mg; Saccharomyces cerevisiae [Hilger 1979]
- 5.16 µmol/min/mg (purification step: UNO S-1 fraction); Mus musculus [Satoh 2006]

Function:
- malfunction (a cell line lacking two of three LdASS-/-/+ alleles, with greatly reduced argininosuccinate synthase activity, is generated by a double-targeted gene replacement strategy in Leishmania donovani promastigote); Leishmania donovani [Sardar 2016]
- malfunction (deficiency of the enzyme may result in citrullinemia type I); Homo sapiens [Engel 2009]
- malfunction (enzyme deficency results in congenital urea cycle disorders); Homo sapiens [Nagasaka 2009]
- malfunction (epigenetic silencing triggers apoptosis in arginine auxotroph tumours); Homo sapiens [Delage 2010]
- malfunction (malfunction results in citrullinemia type 1 argininosuccinate argininosuccinate synthetase deficiency); Homo sapiens [Ibarra-Gonzalez 2010]
- malfunction (mutation results in citrullinemia type I); Homo sapiens [Larovere 2009]
- metabolism (Sulfolobus solfataricus lacks ornithine acetyltransferase and thus forms N-acetylglutamate exclusively via the energetically less favourable reaction catalysed by N-acetylglutamate synthase, investing 1 mol of acetyl CoA per mol of N-acetyl intermediate synthesized); Saccharolobus solfataricus [Van de Casteele 1990]
- metabolism (the enzyme plays an important role as the rate-limiting step required for converting L-citrulline to argininosuccinate to provide arginine); Leishmania donovani [Sardar 2016]
- physiological function (argininosuccinate synthase 1 (ASS1), is directly transactivated by p53 in response to genotoxic stress, resulting in the rearrangement of arginine metabolism. x-Ray irradiation promotes the systemic induction of Ass1 and concomitantly increases plasma arginine levels in p53+/+ mice but not in p53-/- mice. Ass1+/- mice exhibit hypersensitivity to whole-body irradiation owing to increased apoptosis in the small intestinal crypts. ASS1 plays a pivotal role in limiting Akt phosphorylation. Aberrant activation of Akt resulting from ASS1 loss disrupts Akt-mediated cell survival signaling activity under genotoxic stress); Mus musculus [Miyamoto 2017]
- physiological function (argininosuccinate synthase ASS1 is significantly downregulated in the urine of 30 depressed subjects while remaining unchanged in the plasma); Homo sapiens [Wu 2015]
- physiological function (argininosuccinate synthase is important for Leishmania donovani to survive in stressed environments and can be exploited as anti-leishmanial drug target); Leishmania donovani [Sardar 2016]
- physiological function (exogenous expression of either nitric oxide synthase NOS3 or argininosuccinate synthetaseASS1 increases NO production and decreases monocyte adhesion stimulated by tumor necrosis factor-alpha. The latter effect is reduced when human umbilical vein endothelial cells are co-treated with small interfering RNAs for ASS1 or NOS3. SiRNAs of NOS3 and ASS1 attenuate the increase of NO production in human aortic endothelial cells stimulated by laminar shear stress for 24 h); Homo sapiens [Mun 2011]
- physiological function (involved in urea cycle); Homo sapiens [Larovere 2009, Engel 2009, Nagasaka 2009]
- physiological function (part of citrulline-NO cycle, limiting step in NO synthesis); Homo sapiens, Mus musculus [Guerreiro 2009]
- physiological function (rate-limiting enzyme in the biosynthesis of arginine); Homo sapiens [Nicholson 2009]
- physiological function (rate-limiting enzyme in urea and arginine(NO)-citrulline cycles); Homo sapiens [Delage 2010]
- physiological function (recombinant argininosuccinate synthase reduces lipolysaccharide cytotoxicity, TNF-alpha production, and increases cell viability in cultured mouse macrophages, even when added one h following lipopolysaccharide challenge. Intraperitoneal injection of recombinant argininosuccinate synthase at 5 mg/kg after treatment with a high dose of lipopolysaccharide remarkably increases survival of rodents, with a concomitant decrease of sepsis markers TNF-alpha, C-reactive protein, and lactate dehydrogenase levels in blood); Mus musculus [Prima 2011]
- physiological function (the enzyme is essential for parasite survival and growth in the mammalian host); Leishmania donovani [Lakhal-Naouar 2012]

References:
[Shargool 1971] Shargool, P.D. Purification of argininosuccinate synthetase from cotyledons of germinating peas (1971), Phytochemistry, 10, 2029-2032.
[Ratner 1973] Ratner, S. Enzymes of arginine and urea synthesis (1973), Adv. Enzymol. Relat. Areas Mol. Biol., 39, 1-90.
[Saheki 1975] Saheki, T.; Kusumi, T.; Takada, S.; Katsunuma, T.; Katunuma, N. Crystallization and some properties of argininosuccinate synthetase from rat liver (1975), FEBS Lett., 58, 314-317.
[Saheki 1977] Saheki, T.; Kusumi, T.; Takada, S.; Katsunuma, T. Studies of rat liver argininosuccinate synthetase. I. Physicochemical, catalytic, and immunochemical properties (1977), J. Biochem., 81, 687-696.
[Rochovansky 1977] Rochovansky, O.; Kodowaki, H.; Ratner, S. Biosynthesis of urea. Molecular and regulatory properties of crystalline argininosuccinate synthetase (1977), J. Biol. Chem., 252, 5287-5294.
[Matsuda 1979] Matsuda, Y.; Tsuji, A.; Katunuma, N.; Hayashi, M.; Takahashi, Y. Studies on liver argininosuccinate synthetase in a patient with citrullinemia and in normal subjects (1979), J. Biochem., 85, 191-195.
[Hilger 1979] Hilger, F.; Simon, J.P.; Stalon, V. Yeast argininosuccinate synthetase. Purification, structural and kinetic properties (1979), Eur. J. Biochem., 94, 153-163.
[Takada 1979a] Takada, S.; Saheki, T.; Igarashi, Y.; Katsunuma, T. Studies on rat liver argininosuccinate synthetase. Inhibition by various amino acids (1979), J. Biochem., 85, 1309-1314.
[O'Brien 1979] O'Brien, W.E. Isolation and characterization of argininosuccinate synthetase from human liver (1979), Biochemistry, 18, 5353-5356.
[Takada 1979b] Takada, S.; Kusumi, T.; Saheki, T.; Tsuda, M.; Katsunuma, T. Studies of rat liver argininosuccinate synthetase. The presence of three forms, and their physicochemical, catalytic, and immunochemical properties (1979), J. Biochem., 86, 1353-1359.
[Kimball 1980] Kimball, M.E.; Jacoby, L.B. Purification and properties of argininosuccinate synthetase from normal and canavanine-resistant human lymphoblasts (1980), Biochemistry, 19, 705-709.
[Ratner 1982] Ratner, S. Argininosuccinate synthetase of bovine liver: chemical and physical properties (1982), Proc. Natl. Acad. Sci. USA, 79, 5197-5199.
[Saheki 1983] Saheki, T.; Sase, M.; Nakano, K.; Azuma, F.; Katsunuma, T. Some properties of argininosuccinate synthetase purified from human liver and a comparison with the rat liver enzyme (1983), J. Biochem., 93, 1531-1537.
[Raushell 1983] Raushell, F.M.; Seiglie, J.L. Kinetic mechanism of argininosuccinate synthetase (1983), Arch. Biochem. Biophys., 225, 979-985.
[Kumar 1985] Kumar, S.; Lennane, J.; Ratner, S. Argininosuccinate synthetase: essential role of cysteine and arginine residues in relation to structure and mechanism of ATP activation (1985), Proc. Natl. Acad. Sci. USA, 82, 6745-6749.
[Isahiki 1989] Isahiki, Y.; Noda, T.; Kobayashi, K.; Sase, M.; Saheki, T.; Titani, K. Identification of essential arginine residue(s) for Mg-ATP binding of human argininosuccinate synthetase (1989), Protein Seq. Data Anal., 2, 283-287.
[Shaheen 1994] Shaheen, N.; Kobayashi, K.; Terazono, H.; Fukushige, T.; Horiuchi, M.; Saheki, T. Characterization of human wild-type and mutant argininosuccinate synthetase proteins expressed in bacterial cells (1994), Enzyme Protein, 95, 251-264.
[Shen 2003] Shen, L.J.; Lin, W.C.; Beloussow, K.; Shen, W.C. Resistance to the anti-proliferative activity of recombinant arginine deiminase in cell culture correlates with the endogenous enzyme, argininosuccinate synthetase (2003), Cancer Lett., 191, 165-170.
[Van Geldre 2002] Van Geldre, L.A.; Timmermans, J.P.; Lefebvre, R.A. L-citrulline recycling by argininosuccinate synthetase and lyase in rat gastric fundus (2002), Eur. J. Pharmacol., 455, 149-160.
[Goto 2002] Goto, M.; Nakajima, Y.; Hirotsu, K. Crystal structure of argininosuccinate synthetase from Thermus thermophilus HB8. Structural basis for the catalytic action (2002), J. Biol. Chem., 277, 15890-15896.
[Goto 2003] Goto, M.; Omi, R.; Miyahara, I.; Sugahara, M.; Hirotsu, K. Structures of argininosuccinate synthetase in enzyme-ATP substrates and enzyme-AMP product forms. Stereochemistry of the catalytic reaction (2003), J. Biol. Chem., 278, 22964-22971.
[Hukkanen 2003] Hukkanen, M.; Platts, L.A.M.; Haralambous, S.; Ainola, M.; Konttinen, Y.T.; Kollias, G.; Polak, J.M. Induction of inducible nitric oxide synthase, argininosuccinate synthase, and GTP cyclohydrolase I in arthritic joints of human tumor necrosis factor-alpha transgenic mice (2003), J. Rheumatol., 30, 652-659.
[Kawahara 2001] Kawahara, K.; Gotoh, T.; Oyadomari, S.; Kajizono, M.; Kuniyasu, A.; Ohsawa, K.; Imai, Y.; Kohsaka, S.; Nakayama, H.; Mori, M. Co-induction of argininosuccinate synthetase, cationic amino acid transporter-2, and nitric oxide synthase in activated murine microglial cells (2001), Mol. Brain Res., 90, 165-173.
[Hammermann 1998] Hammermann, R.; Bliesener, N.; Mossner, J.; Klasen, S.; Wiesinger, H.; Wessler, I.; Racke, K. Inability of rat alveolar macrophages to recycle L-citrulline to L-arginine despite induction of argininosuccinate synthetase mRNA and protein, and inhibition of nitric oxide synthesis by exogenous L-citrulline (1998), Naunyn Schmiedebergs Arch. Pharmacol., 358, 601-607.
[Hao 2004] Hao, G.; Xie, L.; Gross, S.S. Argininosuccinate synthetase is reversibly inactivated by S-nitrosylation in vitro and in vivo (2004), J. Biol. Chem., 279, 36192-36200.
[Brasse-Lagnel 2006] Brasse-Lagnel, C.; Lavoinne, A.; Fairand, A.; Vavasseur, K.; Deniel, N.; Husson, A. Biphasic effect of IL-1beta on the activity of argininosuccinate synthetase in Caco-2 cells. Involvement of nitric oxide production (2006), Biochimie, 88, 607-612.
[Satoh 2006] Satoh, M.; Iwahori, T.; Sugawara, N.; Yamazaki, M. Liver argininosuccinate synthase binds to bacterial lipopolysaccharides and lipid A and inactivates their biological activities (2006), J. Endotoxin Res., 12, 21-38.
[Cruz 2007] Cruz, C.; Egsgaard, H.; Trujillo, C.; Ambus, P.; Requena, N.; Martins-Loucao, M.A.; Jakobsen, I. Enzymatic evidence for the key role of arginine in nitrogen translocation by arbuscular mycorrhizal fungi (2007), Plant Physiol., 144, 782-792.
[Karlberg 2008] Karlberg, T.; Collins, R.; van den Berg, S.; Flores, A.; Hammarstroem, M.; Hoegbom, M.; Holmberg Schiavone, L.; Uppenberg, J. Structure of human argininosuccinate synthetase (2008), Acta Crystallogr. Sect. D, 64, 279-286.
[Goodwin 2008] Goodwin, B.L.; Corbin, K.D.; Pendleton, L.C.; Levy, M.M.; Solomonson, L.P.; Eichler, D.C. Troglitazone up-regulates vascular endothelial argininosuccinate synthase (2008), Biochem. Biophys. Res. Commun., 370, 254-258.
[Corbin 2008] Corbin, K.D.; Pendleton, L.C.; Solomonson, L.P.; Eichler, D.C. Phosphorylation of argininosuccinate synthase by protein kinase A (2008), Biochem. Biophys. Res. Commun., 377, 1042-1046.
[Guei 2008] Guei, T.R.; Liu, M.C.; Yang, C.P.; Su, T.S. Identification of a liver-specific cAMP response element in the human argininosuccinate synthetase gene (2008), Biochem. Biophys. Res. Commun., 377, 257-261.
[Satoh 2008] Satoh, M.; Ando, S.; Shinoda, T.; Yamazaki, M. Clearance of bacterial lipopolysaccharides and lipid A by the liver and the role of argininosuccinate synthase (2008), Innate Immun., 14, 51-60.
[Bowles 2008] Bowles, T.L.; Kim, R.; Galante, J.; Parsons, C.M.; Virudachalam, S.; Kung, H.J.; Bold, R.J. Pancreatic cancer cell lines deficient in argininosuccinate synthetase are sensitive to arginine deprivation by arginine deiminase (2008), Int. J. Cancer, 123, 1950-1955.
[Zhao 2008] Zhao, Y.; Zhang, J.; Li, H.; Li, Y.; Ren, J.; Luo, M.; Zheng, X. An NADPH sensor protein (HSCARG) down-regulates nitric oxide synthesis by association with argininosuccinate synthetase and is essential for epithelial cell viability (2008), J. Biol. Chem., 283, 11004-11013.
[Larovere 2009] Larovere, L.E.; Angaroni, C.J.; Antonozzi, S.L.; Bezard, M.B.; Shimohama, M.; de Kremer, R.D. Citrullinemia type I, classical variant. Identification of ASS-p~G390R (c.1168G>A) mutation in families of a limited geographic area of Argentina: a possible population cluster (2009), Clin. Biochem., 42, 1166-1168.
[Ibarra-Gonzalez 2010] Ibarra-Gonzalez, I.; Fernandez-Lainez, C.; Vela-Amieva, M. Clinical and biochemical characteristics of patients with urea cycle disorders in a developing country (2010), Clin. Biochem., 43, 461-466.
[Engel 2009] Engel, K.; Höhne, W.; Häberle, J. Mutations and polymorphisms in the human argininosuccinate synthetase (ASS1) gene (2009), Hum. Mutat., 30, 300-307.
[Nicholson 2009] Nicholson, L.J.; Smith, P.R.; Hiller, L.; Szlosarek, P.W.; Kimberley, C.; Sehouli, J.; Koensgen, D.; Mustea, A.; Schmid, P.; Crook, T. Epigenetic silencing of argininosuccinate synthetase confers resistance to platinum-induced cell death but collateral sensitivity to arginine auxotrophy in ovarian cancer (2009), Int. J. Cancer, 125, 1454-1463.
[Delage 2010] Delage, B.; Fennell, D.A.; Nicholson, L.; McNeish, I.; Lemoine, N.R.; Crook, T.; Szlosarek, P.W. Arginine deprivation and argininosuccinate synthetase expression in the treatment of cancer (2010), Int. J. Cancer, 126, 2762-2772.
[Guerreiro 2009] Guerreiro, J.R.; Lameu, C.; Oliveira, E.F.; Klitzke, C.F.; Melo, R.L.; Linares, E.; Augusto, O.; Fox, J.W.; Lebrun, I.; Serrano, S.M.; Camargo, A.C. Argininosuccinate synthetase is a functional target for a snake venom anti-hypertensive peptide: role in arginine and nitric oxide production (2009), J. Biol. Chem., 284, 20022-20033.
[Nagasaka 2009] Nagasaka, H.; Tsukahara, H.; Yorifuji, T.; Miida, T.; Murayama, K.; Tsuruoka, T.; Takatani, T.; Kanazawa, M.; Kobayashi, K.; Okano, Y.; Takayanagi, M. Evaluation of endogenous nitric oxide synthesis in congenital urea cycle enzyme defects (2009), Metab. Clin. Exp., 58, 278-282.
[Prima 2011] Prima, V.; Wang, A.; Molina, G.; Wang, K.K.; Svetlov, S.I. Inhibition of LPS toxicity by hepatic argininosuccinate synthase (ASS): Novel roles for ASS in innate immune responses to bacterial infection (2011), Int. Immunopharmacol., 11, 1180-1188.
[Mun 2011] Mun, G.I.; Kim, I.S.; Lee, B.H.; Boo, Y.C. Endothelial argininosuccinate synthetase 1 regulates nitric oxide production and monocyte adhesion under static and laminar shear stress conditions (2011), J. Biol. Chem., 286, 2536-2542.
[Van de Casteele 1990] Van de Casteele, M.; Demarez, M.; Legrain, C.; Glansdorff, N.; Pierard, A. Pathways of arginine biosynthesis in extreme thermophilic archaeo- and eubacteria (1990), J. Gen. Microbiol., 136, 1177-1183.
[Lakhal-Naouar 2012] Lakhal-Naouar, I.; Jardim, A.; Strasser, R.; Luo, S.; Kozakai, Y.; Nakhasi, H.L.; Duncan, R.C. Leishmania donovani argininosuccinate synthase is an active enzyme associated with parasite pathogenesis (2012), PLoS Negl. Trop. Dis., 6, e1849.
[Wu 2015] Wu, D.; Peng, Y.; Zhou, J.; Yang, Y.T.; Rao, C.L.; Bai, S.J.; Zhou, X.Y.; Chen, J.; Liao, L.; Liang, Z.H.; Yang, D.Y.; Xie, P. Identification and validation of argininosuccinate synthase as a candidate urinary biomarker for major depressive disorder (2015), Clin. Chim. Acta, 451, 142-148 .
[Huang 2014] Huang, Z.; Wang, T.S.; Zhao, Y.C.; Zuo, R.J.; Deng, W.B.; Chi, Y.J.; Yang, Z.M. Cyclic adenosine monophosphate-induced argininosuccinate synthase 1 expression is essential during mouse decidualization (2014), Mol. Cell. Endocrinol., 388, 20-31 .
[Miyamoto 2017] Miyamoto, T.; Lo, P.H.Y.; Saichi, N.; Ueda, K.; Hirata, M.; Tanikawa, C.; Matsuda, K. Argininosuccinate synthase 1 is an intrinsic Akt repressor transactivated by p53 (2017), Sci. Adv., 3, e1603204 .
[Sardar 2016] Sardar, A.; Jardim, A.; Ghosh, A.; Mandal, A.; Das, S.; Saini, S.; Abhishek, K.; Singh, R.; Verma, S.; Kumar, A.; Das, P. Genetic manipulation of Leishmania donovani to explore the involvement of argininosuccinate synthase in oxidative stress management (2016), PLoS Negl. Trop. Dis., 10, e0004308 .